ASB15: pathway-derived functional interactions
Reactome functional interaction network. Organism: Homo sapiens.

- ASB15 is acted on by [catalysis] COPS2, COPS3, COPS4, COPS5, COPS6, COPS7A, COPS7B, COPS8, GPS1.
- ASB15 is functionally linked, without direction, to [same complex, shared input] CAND1, CCDC22, COMMD1, DCUN1D1, NEDD8, UBE2F.
- ASB15 is functionally linked, without direction, to [same complex] CUL5, ELOB, ELOC, RNF7.